L-leucine biosynthesis in Catenulispora acidiphila (strain DSM 44928 / JCM 14897 / NBRC 102108 / NRRL B-24433 / ID139908)

Class: Amino-acid biosynthesis

Sub-pathway: L-leucine from 3-methyl-2-oxobutanoate
Step 1 of 4: 2-isopropylmalate synthase, gene leuA (Caci_2342), UniProt C7QJN7, EC 2.3.3.13
  3-methyl-2-oxobutanoate + acetyl-CoA + H2O = (2S)-2-isopropylmalate + CoA + H(+) [RHEA:21524]
  Cofactors: Mg(2+)
  Location: Cytoplasm
  Function: Catalyzes the condensation of the acetyl group of acetyl-CoA with 3-methyl-2-oxobutanoate (2-ketoisovalerate) to form 3-carboxy-3-hydroxy-4-methylpentanoate (2-isopropylmalate).
  Evidence for the pathway: by sequence model
